MNXR196149: (2E,6E)-farnesyl-diphosphate diphosphate-lyase (gamma-humulene-forming)

Reaction: diphosphate (MNXM11) + (1E,6E)-gamma-humulene (MNXM1364086) = (2E,6E)-farnesyl diphosphate (MNXM1363833)
Mass and charge balanced.
Compounds:
- diphosphate (MNXM11; chebi:33019), HO7P2, charge -3, SMILES [H]OP(=O)([O-])OP(=O)([O-])[O-]
- (1E,6E)-gamma-humulene (MNXM1364086; chebi:49292), C15H24, charge 0, SMILES C=C1/C=C/C(C)(C)CCC/C(C)=C/CC1
- (2E,6E)-farnesyl diphosphate (MNXM1363833; chebi:175763), C15H25O7P2, charge -3, SMILES CC(C)=CCC/C(C)=C/CC/C(C)=C/COP(=O)([O-])OP(=O)([O-])[O-]
EC numbers: 4.2.3.56 (gamma-humulene synthase)

The same reaction in each source database:
- KEGG R08540 ((2E,6E)-farnesyl-diphosphate diphosphate-lyase (gamma-humulene-forming)): trans,trans-Farnesyl diphosphate <=> gamma-Humulene + Diphosphate
- MetaCyc RXN-8541: (2E,6E)-farnesyl diphosphate => gamma-humulene + diphosphate
- ModelSEED rxn12181 ((2E,6E)-Farnesyl-diphosphate diphosphate-lyase (gamma-humulene-forming); (2E,6E)-farnesyl-diphosphate diphosphate-lyase (gamma-humulene-forming); (gamma-humulene-forming); R08540; gamma-humulene synthase; humulene cyclase): Farnesyldiphosphate = PPi + H+ + gamma-Humulene
